RNMT
Type: protein
Organism: Homo sapiens
Identifier: O43148
Protein name: mRNA cap guanine-N(7) methyltransferase

Curated causal relations that act on it:
1. RAMAC (RNA guanine-N7 methyltransferase activating subunit) up-regulates the activity of RNMT by binding.
  Evidence (PMID 27422871; Homo sapiens): Maturation and translation of mRNA in eukaryotes requires the addition of the 7-methylguanosine cap. In vertebrates, the cap methyltransferase, RNA guanine-7 methyltransferase (RNMT), has an activating subunit, RNMT-Activating Miniprotein (RAM). Here we report the first crystal structure of the human RNMT in complex with the activation domain of RAM.
2. CDK1 (Cyclin-dependent kinase 1) up-regulates the activity of RNMT by phosphorylation at Thr77 (SSSCGKDtPSKKRKL).
  Evidence (PMID 26942677; Homo sapiens, HEK-293 cell): We report that CDK1-cyclin B1 phosphorylates the RNMT regulatory domain on T77 during G2/M phase of the cell cycle. RNMT T77 phosphorylation activates the enzyme both directly and indirectly by inhibiting interaction with KPNA2, an RNMT inhibitor.
3. KPNA2 (Importin subunit alpha-1) down-regulates the activity of RNMT by binding.
  Evidence (PMID 26942677; Homo sapiens): KPNA2 Inhibits RNMT Activity We report that CDK1-cyclin B1 phosphorylates the RNMT regulatory domain on T77 during G2/M phase of the cell cycle. RNMT T77 phosphorylation activates the enzyme both directly and indirectly by inhibiting interaction with KPNA2, an RNMT inhibitor.